Rps6ka1 (MGI:MGI:104558)
GO-CAM causal activity model. Organism: Mus musculus.

Annotated activities:
- Rps6ka1 has protein serine/threonine/tyrosine kinase activity [sequence orthology: PMID 22797923]
Other statements:
- Rps6ka1 (located in spindle) [direct assay: PMID 15509711]